4-hydroxyacetophenone
Homo sapiens, Comparative Toxicogenomics Database, MeSH C031335

4-hydroxyacetophenone results in increased activity of protein:
- NR1H4 (PMID 36542898)

4-hydroxyacetophenone results in increased expression of mRNA:
- NR1H4 (PMID 36542898)
